Organism: Arabidopsis thaliana (Mouse-ear cress)

Member: Chlorophyllase-1, gene CLH1 (At1g19670), UniProt O22527, EC 3.1.1.14
  a chlorophyll + H2O => a chlorophyllide + phytol + H(+) [RHEA:19605] PMID:10611389
  chlorophyll a + H2O => phytol + chlorophyllide a + H(+) [RHEA:38011] PMID:10611389
  Location: Cytoplasm, cytosol
  Function: Catalyzes the hydrolysis of ester bond in chlorophyll to yield chlorophyllide and phytol (PubMed:10611389, PubMed:11950974). Shows a preferential activity toward chlorophyll a (PubMed:11950974). Does not seem to be required for chlorophyll degradation during senescence (PubMed:17996203, PubMed:18349515, PubMed:31779896). May modulate the balance between different plant defense pathways (PubMed:15598807).
  Evidence for the pathway: curator inference
Member: Chlorophyllase-2, gene CLH2 (At5g43860), UniProt Q9M7I7, EC 3.1.1.14
  a chlorophyll + H2O => a chlorophyllide + phytol + H(+) [RHEA:19605] PMID:10611389
  chlorophyll a + H2O => phytol + chlorophyllide a + H(+) [RHEA:38011] PMID:10611389
  Location: Cytoplasm, cytosol
  Evidence for the pathway: curator inference
Member: Cytochrome P450 89A9, gene CYP89A9 (At3g03470), UniProt Q9SRQ1, EC 1.14.14.-
  primary fluorescent chlorophyll catabolite + reduced [NADPH--hemoprotein reductase] + O2 = primary fluorescent dioxobilin-type chlorophyll catabolite + formate + oxidized [NADPH--hemoprotein reductase] + 2 H(+) [RHEA:67172] PMID:23723324
  Cofactors: heme
  Location: Endoplasmic reticulum membrane; Single-pass type II membrane protein
  Evidence for the pathway: experimental (PMID:23723324)
Member: pFDCC methylesterase MES16, gene MES16 (At4g16690), UniProt O23512, EC 3.1.1.-
  methyl (indol-3-yl)acetate + H2O => (indol-3-yl)acetate + methanol + H(+) [RHEA:32919] PMID:18467465
  methyl (-)-jasmonate + H2O => jasmonate + methanol + H(+) [RHEA:55372] PMID:18467465
  primary fluorescent dioxobilin-type chlorophyll catabolite + H2O => O13(4)-desmethyl pFDCC + methanol + H(+) [RHEA:67176] PMID:23723324
  Location: Cytoplasm
  Evidence for the pathway: experimental (PMID:22147518, PMID:23723324)
Member: Pheophorbide a oxygenase, chloroplastic, gene PAO (At3g44880), UniProt Q9FYC2, EC 1.14.15.17
  pheophorbide a + 2 reduced [2Fe-2S]-[ferredoxin] + O2 + 2 H(+) = red chlorophyll catabolite + 2 oxidized [2Fe-2S]-[ferredoxin] [RHEA:48140] PMID:14657372
  Regulation: Might be regulated by a phosphorylation/dephosphorylation mechanism.
  Location: Plastid, chloroplast thylakoid membrane
Member: Red chlorophyll catabolite reductase, chloroplastic, gene RCCR (At4g37000), UniProt Q8LDU4, EC 1.3.7.12
  red chlorophyll catabolite + 2 reduced [2Fe-2S]-[ferredoxin] + 3 H(+) => primary fluorescent chlorophyll catabolite + 2 oxidized [2Fe-2S]-[ferredoxin] [RHEA:24752] PMID:10743659
  Location: Plastid, chloroplast stroma. Plastid, chloroplast thylakoid membrane
  Evidence for the pathway: curator inference

Pathway: chlorophyll degradation (porphyrin-containing compound metabolism) in Arabidopsis thaliana (Mouse-ear cress).
